Reaction: 1-octadec-9-enoyl-sn-glycerol 3-phosphate (MNXM145555) + O-(S-hexadecanoylpantetheine-4'-phosphoryl)-L-serine residue (MNXM728537) = 1-(9Z)-octadecenoyl,2-hexadecanoyl-sn-glycerol 3-phosphate (MNXM145698) + ACP (MNXM740696)
Not balanced or not checked.
Compounds:
- 1-octadec-9-enoyl-sn-glycerol 3-phosphate (MNXM145555; biggM:1odec9eg3p)
- O-(S-hexadecanoylpantetheine-4'-phosphoryl)-L-serine residue (MNXM728537; chebi:78483), C30H55N3O9PS*2, charge -1, SMILES [*]N[C@@H](COP(=O)([O-])OCC(C)(C)[C@@H](O)C(=O)NCCC(=O)NCCSC(=O)CCCCCCCCCCCCCCC)C([*])=O
- 1-(9Z)-octadecenoyl,2-hexadecanoyl-sn-glycerol 3-phosphate (MNXM145698; biggM:pa1819Z160)
- ACP (MNXM740696; seedM:cpd11493)

The same reaction in each source database:
- ModelSEED: Palmitoyl-ACP + 1-octadec-9-enoyl-sn-glycerol 3-phosphate = ACP + 1-(9Z)-octadecenoyl,2-hexadecanoyl-sn-glycerol 3-phosphate

Names: 1-octadec-9-enoyl-sn-glycerol 3-phosphateO-acyltransferase (n-C16:0) (ACP substrate); R_AGPAT1819Z160h

Source identifiers: ModelSEED rxn34852
MetaNetX MNXR180736
